MetaCyc pathway: atrazine degradation I (aerobic)

4 reactions in ModelSEED biochemistry, ordered through shared intermediates.

1. rxn03845 | 4-(Ethylamino)-2-hydroxy-6-(isopropylamino)-1,3,5-triazine ethylaminohydrolase | Ethylamine + N-Isopropylammelide => H2O + H+ + Hydroxyatrazine | EC 3.5.4.43, 3.5.99.3
2. rxn03846 | N-Isopropylammelide isopropylaminohydrolase | H2O + H+ + N-Isopropylammelide <=> Cyanuric acid + 2-Propanamine | EC 3.5.4.42, 3.5.99.4
3. rxn06933 | Atrazine chlorohydrolase | H2O + Atrazine <=> H+ + Cl- + Hydroxyatrazine | EC 3.8.1.8
4. rxn42106 | unnamed reaction | H2O + Atrazine => H+ + Cl- | EC 3.8.1.8

Classes: Atrazine Degradation; s-Triazine Degredation; Aromatic Compound Degradation; Degradation/Utilization/Assimilation

Contained in: superpathway of atrazine degradation